# hsa-miR-4428

Organism: Homo sapiens
Source: miRTarBase
Content: experimentally tested microRNA to target interactions; genes are those of the organism named

Repressed targets with strong evidence (2):
- BCL2L11 (BCL2 like 11): Luciferase reporter assay, Western blotting (site AUUUCCUUUCCCCAAGAAUCUCCUUG); PMID 33845844
- ACTA2-AS1 (ACTA2 antisense RNA 1): Luciferase reporter assay, Western blotting (site UACAUAACACAGUU); PMID 33845844

Weak evidence from HITS-CLIP, PMID 19536157 (3):
SH3PXD2A TFDP2 DFFB

Weak evidence from HITS-CLIP, PMID 21572407 (1):
TTYH3

Weak evidence from HITS-CLIP, PMID 23313552 (4):
- CGAS (cyclic GMP-AMP synthase)
- FPR1 (formyl peptide receptor 1)
- GPKOW (G-patch domain and KOW motifs)
- RUFY2 (RUN and FYVE domain containing 2)

Weak evidence from HITS-CLIP, PMID 23824327 (5):
- TOGARAM2 (TOG array regulator of axonemal microtubules 2)
- TP63 (tumor protein p63)
- TGFBRAP1 (transforming growth factor beta receptor associated protein 1)
- RAX (retina and anterior neural fold homeobox)
- CHRM3 (cholinergic receptor muscarinic 3)

Weak evidence from HITS-CLIP, PMID 27418678 (1):
- EP300 (EP300 lysine acetyltransferase)

Weak evidence from PAR-CLIP, PMID 20371350 (10):
LCE1B, GTF3C4, SOX4, EN2, ENSA, TCHHL1, CNTNAP2, VAMP8, STRADB, IWS1

Weak evidence from PAR-CLIP, PMID 21572407 (14):
NUFIP2, ANAPC13, KLHL24, COCH, TFAP4, TNPO1, INCENP, RBM38, CD164, TRIM37, NDUFS1, CCND2, SNAP47, ZNF273

Weak evidence from PAR-CLIP, PMID 22012620 (4):
- MTARC1 (mitochondrial amidoxime reducing component 1)
- SIAH3 (siah E3 ubiquitin protein ligase family member 3)
- ANXA11 (annexin A11)
- CD2AP (CD2 associated protein)

Weak evidence from PAR-CLIP, PMID 22100165 (6):
- RPS15A (ribosomal protein S15a)
- FAM168A (family with sequence similarity 168 member A)
- RP1L1 (RP1 like 1)
- RFX3 (regulatory factor X3)
- MOG (myelin oligodendrocyte glycoprotein)
- ZNF84 (zinc finger protein 84)

Weak evidence from PAR-CLIP, PMID 22291592 (4):
- PPP1R1C (protein phosphatase 1 regulatory inhibitor subunit 1C)
- SLC16A10 (solute carrier family 16 member 10)
- SPRY1 (sprouty RTK signaling antagonist 1)
- LGI3 (leucine rich repeat LGI family member 3)

Weak evidence from PAR-CLIP, PMID 23446348 (10):
- A1CF (APOBEC1 complementation factor)
- ARHGAP42 (Rho GTPase activating protein 42)
- ARPP19 (cAMP regulated phosphoprotein 19)
- MECP2 (methyl-CpG binding protein 2)
- MSL1 (MSL complex subunit 1)
- NPM1 (nucleophosmin 1)
- RAD21 (RAD21 cohesin complex component)
- SNRPB (small nuclear ribonucleoprotein polypeptides B and B1)
- STK4 (serine/threonine kinase 4)
- VGLL4 (vestigial like family member 4)

Weak evidence from PAR-CLIP, PMID 23592263 (47):
MRPS27 UBE2G1 PSD4 ZNF385A SLITRK5 TTLL9 CADM1 TPM3 ZFP1 MYH14 RASL10B SIX3 ARHGAP39 SHMT2 GRSF1 DLX6 PLEKHM3 DUSP18 DDX6 MRRF IGF2 MID1 CDK14 SP1 NOL10
PABPC1L2B PTGR3 SLC35H1 NOLC1 PABPC1L2A CALR ZNF8 TMBIM6 METTL22 BEND4 WAC TRAM2 PRRT2 SAMD4B PLA2G2F TXLNA TMED5 MAX MIDN CAVIN1 LDLR TAGLN2

Weak evidence from PAR-CLIP, PMID 24398324 (6):
- AMOTL1 (angiomotin like 1)
- CASP2 (caspase 2)
- CREB3L2 (cAMP responsive element binding protein 3 like 2)
- CSNK1G1 (casein kinase 1 gamma 1)
- MAPRE3 (microtubule associated protein RP/EB family member 3)
- VAV3 (vav guanine nucleotide exchange factor 3)

Weak evidence from PAR-CLIP, PMID 26701625 (15):
LINC01556 C1orf115 C2CD4C EIF4H ELF3 LUZP1 CALM3 RALBP1 NAB2 PTK7 RAB1B SF1 KCNK5 EIF5A2 EFNB1

Weak evidence from PAR-CLIP, PMID 27292025 (7):
- GIPC1 (GIPC PDZ domain containing family member 1)
- ITPKB (inositol-trisphosphate 3-kinase B)
- FOXA1 (forkhead box A1)
- PSENEN (presenilin enhancer, gamma-secretase subunit)
- SLC7A8 (solute carrier family 7 member 8)
- SPON2 (spondin 2)
- KPNA4 (karyopherin subunit alpha 4)
